Chst14 (MGI:MGI:1919386)
Organism: Mus musculus
Type: Gene Ontology causal activity model

Annotated activities:
- Chst14 has dermatan 4-sulfotransferase activity [GO_REF:0000008]
- Chst14 acts causally upstream of or within dermatan sulfate proteoglycan biosynthetic process [GO_REF:0000008]
- Chst14 has protein binding; input Tfg [PMID 11591653]